OptFlux repository model iJK849: serine, photorespiration
Organism: an organism that the file does not name
1 reaction.

1. glycine hydroxymethyltransferase (SHMT)
   mthf + gly + H2O <-> ser + thf  (mitochondrion)